Organism: Mus musculus

Ligands in cell-cell communication lists:
Htt (Huntingtin): listed by Ding 2016

Receptor: Crebbp
Protein name: Histone lysine acetyltransferase CREBBP